Relations of Homo sapiens TNPO1-DT in Comparative Toxicogenomics Database, through Pathway Commons

TNPO1-DT is affected by S-(1,2-dichlorovinyl)-L-cysteine [PMID 35811015]; lipopolysaccharide [PMID 35811015].